Canine Circovirus Suppresses the Type I Interferon Response and Protein Expression but Promotes CPV-2 Replication
Canine Circovirus Suppresses the Type I Interferon Response and Protein Expression but Promotes CPV-2 Replication. Xiangqi Hao, et al. Int J Mol Sci. 2022 Jun;23(12):6382. PMC9224199, F6

Schematic diagram of the effect of CanineCV on the IFN-I signaling pathway and CPV-2 replication. Infectious clones were transfected into cells, after which viral particles were packaged depending on the characteristics of the rolling loop replication. Then, viral protein expression was initiated, the host cell IFN-I immune pathway was blocked, protein synthesis was reduced, and antiviral defenses were dysregulated. CPV-2 replicates at higher levels in intracellular environments whereas antiviral genes are expressed at low levels.

Automatic matches of the figure's words to Homo sapiens gene names (unchecked): CTAA1, LNPEP, SERPINB6, HACD1, CAP1, SORBS1, BRD4, CAP2, TLR1, TLR2, TLR3, TLR4, TLR5, TLR6, TLR7, TLR8, TLR9, TLR10, IRF3, NFKB1, RELA, RELB, REL, NFKB2, IFNA1, SMC3
